Text mining of the figure suggests these Caenorhabditis elegans genes: dcr-1, rde-4, drh-1, rrf-1, rde-1

Caption: Virion cartoon adapted from . The Orsay virus primarily infects intestinal cells in C. elegans. Once entered in the host cell, the virus disassembles in the cytoplasm and exposes its RNA genome. The Orsay virus has a bipartite positive-stand RNA genome that can be directly translated by the cellular machinery. The Orsay RNA1 molecule encodes a viral RNA dependent RNA polymerase (RdRP) and the Orsay RNA2 molecule encodes the capsid protein. Virus amplification occurs in the cytoplasm in two steps: (i) the positive-strand genome serves as a template for the synthesis of a negative strand antigenome by the viral RdRP; (ii) the antigenome serves, in turn, as a template for further synthesis of genomic RNAs. The C. elegans antiviral RNAi response is initiated by DCR-1–DRH-1–RDE-4 (Viral RNA Recognition Complex) that recognize replicating double-stranded viral RNAs and process them into virus-derived small interfering RNAs (primary viRNAs). Primary viRNAs are loaded into the RDE-1 Argonaute protein and trigger the synthesis of secondary viRNAs by the host RdRP RRF-1, that uses the viral RNA as a template. Secondary viRNAs, loaded into somatic Argonaute proteins (SAGOs), target viral RNAs by base complementarity and potently reduce virus replication,. Viral RNAs are also targeted by the terminal uridylyltransferase CDE-1. CDE-1 marks viral RNAs with a 3′ U-tail to recruit 5′ to 3′ exonucleases of the XRN family, and 3′ to 5′ exonucleases of the exosome complex. C. elegans may have additional antiviral pathways, for example a set of stress response genes is induced by a STAT signaling pathway upon virus infection, that could promote virus clearance (not shown in this model) ,.
Paper: Terminal uridylyltransferases target RNA viruses as part of the innate immune system. Jérémie Le Pen, et al. Nat Struct Mol Biol. 2018 Sep;25(9):778-786. PMC6130846, F5
Pathway figure: Terminal uridylyltransferases target RNA viruses as part of the innate immune system
